Dihydrotestosterone biosynthesis
KEGG network element N01802, Homo sapiens
Type: Reference

Definition:
Pregnenolone -- CYP17A1 >> HSD3B1/2 >> SRD5A1 >> (HSD17B6,AKR1C2/4) >> (AKR1C3,HSD17B3) >> (AKR1C2,HSD17B6) -> DHT

Steps:
1. Pregnenolone is converted or moved to DHT (Dihydrotestosterone) by CYP17A1, then HSD3B1/2 (HSD3B1, HSD3B2), then SRD5A1, then (HSD17B6,AKR1C2/4) (HSD17B6, AKR1C2, AKR1C4), then (AKR1C3,HSD17B3), then (AKR1C2,HSD17B6).

Metabolites:
* Pregnenolone (C01953)
* Dihydrotestosterone (C03917)

Genes:
* CYP17A1; cytochrome P450 family 17 subfamily A member 1 (GeneID 1586)
* HSD3B1; hydroxy-delta-5-steroid dehydrogenase, 3 beta- and steroid delta-isomerase 1 (GeneID 3283)
* HSD3B2; hydroxy-delta-5-steroid dehydrogenase, 3 beta- and steroid delta-isomerase 2 (GeneID 3284)
* SRD5A1; steroid 5 alpha-reductase 1 (GeneID 6715)
* HSD17B6; hydroxysteroid 17-beta dehydrogenase 6 (GeneID 8630)
* AKR1C2; aldo-keto reductase family 1 member C2 (GeneID 1646)
* AKR1C4; aldo-keto reductase family 1 member C4 (GeneID 1109)
* AKR1C3; aldo-keto reductase family 1 member C3 (GeneID 8644)
* HSD17B3; hydroxysteroid 17-beta dehydrogenase 3 (GeneID 3293)

Network maps:
* Steroid hormone biosynthesis (nt06019)

Pathways:
* Steroid hormone biosynthesis (hsa00140)

References:
* Miller WL and Auchus RJ. The "backdoor pathway" of androgen synthesis in human male sexual development. PLoS Biol 17:e3000198 (2019) doi:10.1371/journal.pbio.3000198
